A KEGG ortholog group

## Pathways
- Cadherin signaling (map04519)

## Functional classification
- KEGG Orthology (KO) > Brite Hierarchies > Protein families: signaling and cellular processes > Cell adhesion molecules
- Cell adhesion molecules > Cadherins > Major cadherins

Name of this ortholog: cadherin 12, type 2, N-cadherin 2
KEGG ortholog K06804
Symbol: CDH12

## Genes in model organisms
- Homo sapiens (human): CDH12
- Mus musculus (house mouse): Cdh12
- Rattus norvegicus (rat): Cdh12
- Danio rerio (zebrafish): cdh12a, cdh12b

## References
- Selig S et al. Expressed cadherin pseudogenes are localized to the critical region of the spinal muscular atrophy gene. Proc Natl Acad Sci U S A 92:3702-6 (1995) PMID:7731968
- Potter E et al. The cadherin-catenin system: implications for growth and differentiation of endocrine tissues. Endocr Rev 20:207-39 (1999) doi:10.1210/edrv.20.2.0362
